Relations of Homo sapiens HAO1 in Recon X, through Pathway Commons
The pairs below are inferred automatically from reactions and complexes. Any citations are for those, not for the pair itself.

HAO1 catalyses a step that precedes the step catalysed by AGXT [PMID 1703535, 2363689, 3416563, 4705431, 6783036, 9038835 and 7 more]; CAT [PMID 1999334, 4705431, 8769411, 9038835, 10656833, 10666617 and 9 more].
HAO1 controls consumption of glycolate [PMID 4705431, 9038835, 10777549, 10978532, 17669354, 18215067]; glyoxylate [PMID 4705431, 9038835, 10777549].
HAO1 controls production of glyoxylate [PMID 4705431, 9038835, 10777549]; hydrogen peroxide [PMID 4705431, 9038835, 10777549, 10978532, 17669354, 18215067]; oxalate(2-) [PMID 4705431, 9038835, 10777549].